ethene and chloroethene degradation (MetaCyc pathway; reactions matched in BKMS-react)

1. chloroethene + NADH + H+ + O2 = 2-chlorooxirane + NAD+ + H2O
   enzyme: alkene monooxygenase (EC 1.14.13.69)
   note: natural substrates
   ids: MetaCyc RXN-17581; BRENDA BS186732
2. ethene + NADH + O2 = epoxyethane + NAD+ + H2O
   enzyme: methane monooxygenase (soluble) (EC 1.14.13.25); alkene monooxygenase (EC 1.14.13.69)
   note: natural substrates
   ids: KEGG R05444; MetaCyc RXN-17580; BRENDA BS288419_WOP,BS461593
3. epoxyethane + HS-CoM = 2-hydroxyethyl-CoM
   enzyme: 2-hydroxypropyl-CoM lyase (EC 4.4.1.23)
   note: natural substrates
   ids: MetaCyc RXN-17582; BRENDA BS368439
4. Chloroethylene oxide + Coenzyme M <=> 2-Chloro-2-hydroxyethyl-CoM
   enzyme: 2-hydroxypropyl-CoM lyase (EC 4.4.1.23)
   note: natural substrates
   ids: MetaCyc RXN-17583
5. malonate + coenzyme M + NADP+ = 2-carboxyethyl-CoM + NADPH + CO2
   enzyme: 2-oxopropyl-CoM reductase (carboxylating) (EC 1.8.1.5)
   note: natural substrates
   ids: MetaCyc RXN-17590
6. 2-hydroxyethyl-CoM + NAD+ = 2-oxoethyl-CoM + NADH + H+
   enzyme: no enzyme assigned
   note: natural substrates
   ids: MetaCyc RXN-17585
7. 2-chloro-2-hydroxyethyl-CoM = 2-oxoethyl-CoM + HCl
   enzyme: no enzyme assigned
   note: natural substrates
   ids: MetaCyc RXN-17586
8. 2-oxoethyl-CoM + H2O + NAD+ = 2-carboxyethyl-CoM + NADH + H+
   enzyme: no enzyme assigned
   note: natural substrates
   ids: MetaCyc RXN-17587
Gene names in square brackets are Swiss-Prot proteins with that EC number.